MNXR193938: L-proline--[L-prolyl-carrier protein] ligase

Reaction: a holo-[RedO prolyl-carrier protein] + L-proline + ATP = an L-prolyl-[RedO prolyl-carrier protein] + diphosphate + H(+) + AMP
Mass and charge balanced.
EC numbers: 6.2.1.53 (L-proline--[L-prolyl-carrier protein] ligase)

The same reaction in each source database:
- MetaCyc RXN1A0-6104: L-proline + ATP + a holo-[RedO prolyl-carrier protein] => an L-prolyl-[RedO prolyl-carrier protein] + diphosphate + AMP + H+
